Vrk1 (MGI:MGI:1261847)
Organism: Mus musculus
Type: Gene Ontology causal activity model

Annotated activities:
- Vrk1 acts causally upstream of or within protein phosphorylation [direct assay: PMID 14645249]
- Vrk1 acts causally upstream of or within protein autophosphorylation [direct assay: PMID 14645249]
- Vrk1 has protein kinase binding [sequence orthology: PMID 22572157]
- Vrk1 has protein serine/threonine kinase activity [direct assay: PMID 14645249]
Other statements:
- Vrk1 (located in nucleus) [direct assay: PMID 14645249]